Regulon: cmtR regulon
Organism: Mycobacterium tuberculosis H37Rv
Source: Abasy Atlas
Regulator gene: HTH-type transcriptional regulator CmtR

Activated targets (3):
- Rv0963c, hypothetical protein: weak evidence
- Rv0077c, oxidoreductase: weak evidence
- cmtR, HTH-type transcriptional regulator CmtR: weak evidence

Repressed targets (11):
- Rv1986, amino-acid transporter: weak evidence
- Rv1987, chitinase: weak evidence
- Rv3142c, hypothetical protein: weak evidence
- pcp, pyrrolidone-carboxylate peptidase: weak evidence
- Rv0078, transcriptional regulator: weak evidence
- Rv0318c, integral membrane protein: weak evidence
- Rv1985c, HTH-type transcriptional regulator: weak evidence
- recO, DNA repair protein RecO: weak evidence
- amiA2, amidase: weak evidence
- trcR, two component transcriptional regulator TrcR: weak evidence
- glyA2, serine hydroxymethyltransferase: weak evidence

Targets with no stated sign (63):
- lppF, lipoprotein LppF: weak evidence
- Rv1147, hypothetical protein: weak evidence
- Rv3863, alanine-rich protein: weak evidence
- Rv0176, Mce associated transmembrane protein: weak evidence
- Rv0177, Mce associated protein: weak evidence
- rpsH, 30S ribosomal protein S8: weak evidence
- Rv1515c, hypothetical protein: weak evidence
- Rv3143, response regulator: weak evidence
- Rv1378c, hypothetical protein: weak evidence
- Rv0075, aminotransferase: weak evidence
- rplE, 50S ribosomal protein L5: weak evidence
- Rv0505c, phosphoserine phosphatase SerB: weak evidence
- Rv3064c, integral membrane protein: weak evidence
- echA5, enoyl-CoA hydratase EchA5: weak evidence
- Rv3216, pseudo: weak evidence
- Rv0919, GCN5-like N-acetyltransferase: weak evidence
- Rv1989c, hypothetical protein: weak evidence
- Rv0264c, hypothetical protein: weak evidence
- Rv0188, transmembrane protein: weak evidence
- Rv3191c, transposase: weak evidence
- lsr2, iron-regulated H-NS-like protein: weak evidence
- Rv2401, hypothetical protein: weak evidence
- Rv3482c, membrane protein: weak evidence
- PE_PGRS55, PE-PGRS family protein PE_PGRS55: weak evidence
- pks8, polyketide synthase: weak evidence
- lprQ, lipoprotein LprQ: weak evidence
- subI, sulfate ABC transporter substrate-binding lipoprotein SubI: weak evidence
- Rv0918, hypothetical protein: weak evidence
- Rv2787, alanine-rich protein: weak evidence
- mftE, mycofactocin system creatinine amidohydrolase family protein MftE: weak evidence
- PE_PGRS15, PE-PGRS family protein PE_PGRS15: weak evidence
- Rv3831, hypothetical protein: weak evidence
- fhaA, FHA domain-containing protein FhaA: weak evidence
- TB8.4, low molecular weight T-cell antigen: weak evidence
- Rv3747, hypothetical protein: weak evidence
- Rv3269, hypothetical protein: weak evidence
- nucS, endonuclease NucS: weak evidence
- lysX, bifunctional lysine--tRNA ligase/phosphatidylglycerol lysyltransferase: weak evidence
- Rv2949c, chorismate pyruvate-lyase: weak evidence
- ppe58, PPE family protein PPE58: weak evidence
- ppe51, PPE family protein PPE51: weak evidence
- vapC49, ribonuclease VapC45: weak evidence
- mmpS2, membrane protein MmpS2: weak evidence
- lipD, lipase LipD: weak evidence
- Rv0474, HTH-type transcriptional regulator: weak evidence
- Rv1995, hypothetical protein: weak evidence
- Rv2346c, ESAT-6 like protein EsxO: weak evidence
- lysS1, lysine--tRNA ligase: weak evidence
- Rv3528c, hypothetical protein: weak evidence
- PE19, PE family protein PE19: weak evidence
- Rv0140, hypothetical protein: weak evidence
- vapB49, antitoxin VapB45: weak evidence
- Rv1682, hypothetical protein: weak evidence
- Rv0071, maturase: weak evidence
- PE34, PE family protein PE34: weak evidence
- Rv1320c, adenylate cyclase: weak evidence
- hbhA, heparin binding hemagglutinin HbhA: weak evidence
- Rv3165c, hypothetical protein: weak evidence
- Rv0219, transmembrane protein: weak evidence
- glmM, phosphoglucosamine mutase: weak evidence
- Rv1101c, hypothetical protein: weak evidence
- PPE55, PPE family protein PPE55: weak evidence
- Rv1356c, hypothetical protein: weak evidence
